# probable transcriptional regulator (PA2899)

Organism: Pseudomonas aeruginosa PAO1
Location: Cytoplasmic
General function: regulation of transcription, DNA-templated, phosphorelay signal transduction system
Specific function: sequence-specific DNA binding transcription factor activity, DNA binding